Type: synthetic organic

Targets:
peptidyl arginine deiminase 3 (inhibitor, irreversible inhibition; PMID 24440480)
peptidyl arginine deiminase 4 (inhibitor, irreversible inhibition; PMID 24440480)

Ligand: compound 3 [PMID: 24440480]